IHH: pathway-derived functional interactions
Reactome functional interaction network. Organism: Homo sapiens.

IHH acts on [activation] SMO.
IHH is acted on by [expression control] PGR, SMAD4.
IHH is functionally linked, without direction, to [same complex, shared input] HHIP, PTCH1, PTCH2.
IHH is functionally linked, without direction, to [same reaction] SHH.